hsa-miR-6864-3p
Mus musculus, miRTarBase

Content: experimentally tested microRNA to target interactions; genes are those of the organism named

Weak evidence from HITS-CLIP聽, PMID 24038734 (1):
- Hmox1 (heme oxygenase 1)
